Regulon: T-box(Leu) regulon
Species: Lactobacillus rhamnosus GG
Database: RegPrecise 3
Biological process: Amino acid metabolism
Effector: Leu-tRNA
Regulator family: RF00230
Regulog: T-box(Leu) - Lactobacillaceae
Regulator type: RNA regulatory element
Size: 1 genes in 1 operons
Method: comparative genomics reconstruction; positions are relative to the first gene's start codon

Regulated operons:
Operon leuS
  Element: AACGAACAAAGGAGT... at -239 (score 92.3)
  leuS (LGG_00848): Leucyl-tRNA synthetase (EC 6.1.1.4)
